# DLG1 (discs large MAGUK scaffold protein 1)

Organism: Homo sapiens
Source: PhosphoSitePlus regulatory sites

Modified sites with a known effect (4):
- S158 phosphorylation: FVSHSHIsPIKPTEA | domain MAGUK_N_PEST | function: protein degradation; protein stabilization; molecular association, regulation; ubiquitination; intracellular localization | process: cytoskeletal reorganization | protein binding: GKAP1 (disrupted) | PMID 15729360; 19066288; 19307009
- T209 phosphorylation: VNTDSLEtPTYVNGT | domain MAGUK_N_PEST | function: molecular association, regulation; intracellular localization | process: cytoskeletal reorganization | protein binding: GKAP1 (disrupted) | PMID 15729360
- S443 phosphorylation: FLGQTPAsPARYSPV | domain PDZ_assoc | function: protein degradation; protein stabilization; ubiquitination; intracellular localization | note: degraded by HPV E6 oncoprotein in HPV-containing cell lines | PMID 19066288; 19307009
- T657 phosphorylation: KERARLKtVKFNSKT | process: cell motility, induced | PMID 22027822

Protein type: Adaptor/scaffold; Motility/polarity/chemotaxis
UniProt: Q12959
